Relations of Homo sapiens ganciclovir in Recon X, through Pathway Commons
Pathway Commons derived these pairs by rule from the database's reactions. Any PMIDs belong to those reactions, and may not test the pair.

ganciclovir is produced from UDP-N-acetyl-D-galactosamine(2-) [PMID 1601877, 8702839].
ganciclovir is used to produce UDP(3-); cytidine 5'-monophosphate(2-); gibberellin A1(1-).
ganciclovir reacts with CMP-N-acetyl-beta-neuraminate(2-); UDP-D-galactose(2-).